Receptor: Lgr4+Lrp6
Organism: Mus musculus

Ligands in cell-cell communication lists:
Rspo4 (R-spondin-4): listed by LIANA mouse consensus